EC 1.2.1.3: aldehyde dehydrogenase (NAD+) (BRENDA) (part 8 of 9)

Luo, L.H.; Seo, J.W.; Heo, S.Y.; Oh, B.R.; Kim, D.H.; Kim, C.H. Identification and characterization of Klebsiella pneumoniae aldehyde dehydrogenases increasing production of 3-hydroxypropionic acid from glycerol (2013), Bioprocess Biosyst. Eng., 36, 1319-1326.
Organisms: Klebsiella pneumoniae, Klebsiella pneumoniae MCG 78578
Protein: yneI (A6T8Z5) [Klebsiella pneumoniae, Klebsiella pneumoniae MCG 78578]
Substrates and products: 3-hydroxypropionaldehyde + NAD+ + H2O -> 3-hydroxypropionic acid + NADH + H+ (specific substrate) [Klebsiella pneumoniae, Klebsiella pneumoniae MCG 78578]; no activity with propionaldehyde, butyraldehyde, valeraldehyde, isovaleraldehyde, and furaldehyde [Klebsiella pneumoniae, Klebsiella pneumoniae MCG 78578]
Cofactors: NAD+ (the enzyme utilizes both NAD+ and NADP+ as cofactor, but with a preference for NAD+) [Klebsiella pneumoniae]
Subunits: x * 55000, SDS-PAGE [Klebsiella pneumoniae]
Molecular weight: 55000 Da (x * 55000, SDS-PAGE) [Klebsiella pneumoniae]
Cloning: expressed in Escherichia coli BL21 (DE3) pLysS cells [Klebsiella pneumoniae]
Purification: Ni-NTA column chromatography [Klebsiella pneumoniae]
Names used: ALDH [Klebsiella pneumoniae]; NAD+-dependent ALDH [Klebsiella pneumoniae]; YneI [Klebsiella pneumoniae]

Sodhi, J.K.; Wong, S.; Kirkpatrick, D.S.; Liu, L.; Khojasteh, S.C.; Hop, C.E.; Barr, J.T.; Jones, J.P.; Halladay, J.S. A novel reaction mediated by human aldehyde oxidase: amide hydrolysis of GDC-0834 (2015), Drug Metab. Dispos., 43, 908-915.
Organisms: Homo sapiens
Protein: ALDH2 (P05091)
Substrates and products: (R)-N-(3-(6-(4-(1,4-dimethyl-3-oxopiperazin-2-yl)phenylamino)-4-methyl-5-oxo-4,5-dihydropyrazin-2-yl)-2-methylphenyl)-4,5,6,7-tetrahydrobenzo[b] thiophene-2-carboxamide + H2O + O2 -> ? (i.e. GDC-0834, a Bruton's tyrosine kinase inhibitor, a potential treatment of rheumatoid arthritis. GDC-0834; product: compound is extensively metabolized by amide hydrolysis by both aldehyde oxidase and carboxylesterase)
Crystal structure: in silico modeling studies, substrate (R)-N-(3-(6-(4-(1,4-dimethyl-3-oxopiperazin-2-yl)phenylamino)-4-methyl-5-oxo-4,5-dihydropyrazin-2-yl)-2-methylphenyl)-4,5,6,7-tetrahydrobenzo[b] thiophene-2-carboxamide is capable of binding in the active site with the amide bond near the molybdenum cofactor, orientated in such a way to enable potential nucleophilic attack on the carbonyl of the amide bond by the hydroxyl of the molybdenum cofactor
Names used: ALDH2

Belmont-Diaz, J.A.; Yoval-Sanchez, B.; Calleja-Castaneda, L.F.; Pardo Vazquez, J.P.; Rodriguez-Zavala, J.S. Alda-1 modulates the kinetic properties of mitochondrial aldehyde dehydrogenase (ALDH2) (2016), FEBS J., 283, 3637-3650.
Organisms: Homo sapiens
Substrates and products: propanal + NAD+ + H2O -> propanoate + NADH + H+
Cofactors: NAD+
Activators (+): Alda-1 (acts as activator at high concentrations of aldehyde)
Inhibitors (-): Alda-1 (acts as inhibitor at low concentrations of aldehyde); NADH
Ki: 0.053 mM for NADH (in the absence of Alda-1, at pH 7.4 and 25°C); 0.133 mM for NADH (in the presence of 0.01 mM Alda-1, at pH 7.4 and 25°C)
KM: 0.0007 mM for propanal (in the absence of Alda-1, at pH 7.4 and 25°C); 0.006 mM for propanal (in the presence of 0.01 mM Alda-1, at pH 7.4 and 25°C); 0.03 mM for NAD+ (in the presence of 0.01 mM Alda-1, at pH 7.4 and 25°C); 0.073 mM for NAD+ (in the absence of Alda-1, at pH 7.4 and 25°C)
kcat: 1.9 s-1 for NAD+ (in the absence of Alda-1, at pH 7.4 and 25°C); 1.9 s-1 for propanal (in the absence of Alda-1, at pH 7.4 and 25°C); 3.05 s-1 for NAD+ (in the presence of 0.01 mM Alda-1, at pH 7.4 and 25°C); 3.05 s-1 for propanal (in the presence of 0.01 mM Alda-1, at pH 7.4 and 25°C)
kcat/KM: 0.027 mM-1 s-1 for NAD+ (in the absence of Alda-1, at pH 7.4 and 25°C); 0.117 mM-1 s-1 for NAD+ (in the presence of 0.01 mM Alda-1, at pH 7.4 and 25°C); 0.517 mM-1 s-1 for propanal (in the presence of 0.01 mM Alda-1, at pH 7.4 and 25°C); 3.13 mM-1 s-1 for propanal (in the absence of Alda-1, at pH 7.4 and 25°C)
Localisation: mitochondrion
Cloning: expressed in Escherichia coli BL21(DE3) cells
Purification: nickel chelating Sepharose column chromatography
Names used: ALDH2

Goldstein, D.S.; Sullivan, P.; Cooney, A.; Jinsmaa, Y.; Kopin, I.J.; Sharabi, Y. Rotenone decreases intracellular aldehyde dehydrogenase activity: implications for the pathogenesis of Parkinsons disease (2015), J. Neurochem., 133, 14-25.
Organisms: Rattus norvegicus
Natural substrates and products: 3,4-dihydroxyphenylacetaldehyde + NAD+ + H2O -> 3,4-dihydroxyphenylacetic acid + NADH + H+
Cofactors: NAD+
Inhibitors (-): benomyl; not inhibited by rotenone
Source tissue: PC-12 cell
Names used: ALDH2

Xu, X.; Guo, R.; Cheng, C.; Zhang, H.; Zhang, Y.; Wang, X. Overexpression of ALDH2B8, an aldehyde dehydrogenase gene from grapevine, sustains Arabidopsis growth upon salt stress and protects plants against oxidative stress (2013), Plant Cell, 114, 187-196.
Organisms: Vitis labrusca, Vitis quinquangularis
Protein: ALDH2B8 (K9N4H5) (cultivar Kyoho) [Vitis labrusca]; ALDH2B8 (K9N4H5) (clone Shang-24) [Vitis quinquangularis]
Natural substrates and products: butyraldehyde + NAD+ + H2O -> butyrate + NADH + H+ [Vitis quinquangularis, Vitis labrusca]; propionaldehyde + NAD+ + H2O -> propanoate + NADH + H+ [Vitis quinquangularis, Vitis labrusca]
Cofactors: NAD+ [Vitis quinquangularis, Vitis labrusca]
Function: physiological function (transgenic Arabidopsis plants overexpressing grapevine ALDH2B8 show sustained growth upon salt stress and increased tolerance against oxidative stress, which is correlated with decreased accumulation of reactive oxygen species and malondialdehyde derived from cellular lipid peroxidation) [Vitis labrusca]; physiological function (transgenic Arabidopsis plants overexpressing grapevine ALDH2B8 show sustained growth upon salt stress and increased tolerance against oxidative stress, which was correlated with decreased accumulation of reactive oxygen species and malondialdehyde derived from cellular lipid peroxidation) [Vitis quinquangularis]
Expression: up-regulated (enzyme expression is highly induced by salt stress at 3-12 h NaCl treatment, and then decreases to original level at 24-48 h) [Vitis quinquangularis, Vitis labrusca]
Localisation: mitochondrion [Vitis quinquangularis, Vitis labrusca]
Source tissue: flower [Vitis quinquangularis, Vitis labrusca]; fruit [Vitis quinquangularis, Vitis labrusca]; leaf [Vitis quinquangularis, Vitis labrusca]; root [Vitis quinquangularis, Vitis labrusca]; stem [Vitis quinquangularis, Vitis labrusca]; tendril [Vitis quinquangularis, Vitis labrusca]
Subunits: x * 58340, calculated from amino acid sequence [Vitis quinquangularis, Vitis labrusca]
Molecular weight: 58340 Da [Vitis quinquangularis]
Cloning: expressed in Arabidopsis thaliana [Vitis quinquangularis, Vitis labrusca]
Names used: ALDH2B8 [Vitis quinquangularis, Vitis labrusca]

Tuck, L.R.; Altenbach, K.; Ang, T.F.; Crawshaw, A.D.; Campopiano, D.J.; Clarke, D.J.; Marles-Wright, J. Insight into coenzyme A cofactor binding and the mechanism of acyl-transfer in an acylating aldehyde dehydrogenase from Clostridium phytofermentans (2016), Sci. Rep., 6, 22108.
Organisms: Lachnoclostridium phytofermentans
Protein: Cphy_1178 (A9KN57)
Substrates and products: acetaldehyde + NAD+ + H2O -> acetate + NADH + H+; butyraldehyde + NAD+ + H2O -> butyrate + NADH + H+; hexanaldehyde + NAD+ + H2O -> hexanoate + NADH + H+; pentanaldehyde + NAD+ + H2O -> pentanoate + NADH + H+; propionaldehyde + NAD+ + H2O -> propanoate + NADH + H+
Cofactors: NAD+
Inhibitors (-): Butyraldehyde; hexanaldehyde; pentanaldehyde; propionaldehyde
Ki: 12.61 mM for pentanaldehyde (at pH 8.0 and 21°C); 17.31 mM for propionaldehyde (at pH 8.0 and 21°C); 23.52 mM for hexanaldehyde (at pH 8.0 and 21°C); 144.3 mM for Butyraldehyde (at pH 8.0 and 21°C)
KM: 0.82 mM for propionaldehyde (at pH 8.0 and 21°C); 1.74 mM for Butyraldehyde (at pH 8.0 and 21°C); 2.2 mM for pentanaldehyde (at pH 8.0 and 21°C); 2.9 mM for hexanaldehyde (at pH 8.0 and 21°C); 5.16 mM for acetaldehyde (at pH 8.0 and 21°C)
kcat: 1.62 s-1 for acetaldehyde (at pH 8.0 and 21°C); 3.44 s-1 for Butyraldehyde (at pH 8.0 and 21°C); 3.45 s-1 for propionaldehyde (at pH 8.0 and 21°C); 5.44 s-1 for pentanaldehyde (at pH 8.0 and 21°C); 5.61 s-1 for hexanaldehyde (at pH 8.0 and 21°C)
kcat/KM: 0.31 mM-1 s-1 for acetaldehyde (at pH 8.0 and 21°C); 1.93 mM-1 s-1 for hexanaldehyde (at pH 8.0 and 21°C); 1.98 mM-1 s-1 for Butyraldehyde (at pH 8.0 and 21°C); 2.47 mM-1 s-1 for pentanaldehyde (at pH 8.0 and 21°C); 4.21 mM-1 s-1 for propionaldehyde (at pH 8.0 and 21°C)
Subunits: homotetramer (x-ray crystallography)
Molecular weight: 191300 Da (native mass spectrometry)
Crystal structure: in complex with NAD+, sitting drop vapor diffusion method, using 0.1 M sodium acetate pH 4.7, 1.8 M ammonium sulfate
Cloning: expressed in Escherichia coli BL21(DE3) cells
Purification: HisTrap column chromatography, Q-sepharose column chromatography, and S200 gel filtration
Names used: ALDDH; Cphy_1178 (locus name)

Moretti, A.; Li, J.; Donini, S.; Sobol, R.W.; Rizzi, M.; Garavaglia, S. Crystal structure of human aldehyde dehydrogenase 1A3 complexed with NAD+ and retinoic acid (2016), Sci. Rep., 6, 35710.
Organisms: Homo sapiens
Natural substrates and products: all-trans-retinal + NAD+ + H2O -> all-trans-retinoic acid + NADH + H+
Substrates and products: acetaldehyde + NAD+ + H2O -> acetate + NADH + H+
Cofactors: NAD+
KM: 0.0093 mM for all-trans-retinal (at pH 8.0 and 25°C); 2.4 mM for acetaldehyde (at pH 8.0 and 25°C)
Source tissue: glioma cell
Subunits: homotetramer (2 * 56108, calculated from amino acid sequence)
Molecular weight: 56108 Da; 224000 Da (gel filtration)
Crystal structure: complexed with NAD+ and retinoic acid, hanging drop vapor diffusion method
Cloning: expressed in Escherichia coli BL21(DE3) cells
Purification: Ni-NTA chromatography and Sephacryl S200 gel filtration
Names used: aldehyde dehydrogenase 1A3; Aldh1a3

van Staalduinen, L.M.; McSorley, F.R.; Schiessl, K.; Seguin, J.; Wyatt, P.B.; Hammerschmidt, F.; Zechel, D.L.; Jia, Z. Crystal structure of PhnZ in complex with substrate reveals a di-iron oxygenase mechanism for catabolism of organophosphonates (2014), Proc. Natl. Acad. Sci. USA, 111, 5171-5176 .
Organisms: Sinorhizobium meliloti
Protein: phnY (Q92UV7)
Substrates and products: 3-oxopropyl phosphonate + NAD+ + H2O -> ?; glyceraldehyde 3-phosphate + NAD+ + H2O -> ?; phosphonoacetaldehyde + NAD+ + H2O -> phosphonoacetate + NADH + H+
Cofactors: NAD+
KM: 0.0032 mM for phosphonoacetaldehyde (wild type enzyme, at pH 7.5 and 30°C); 0.0051 mM for phosphonoacetaldehyde (mutant enzyme R290A, at pH 7.5 and 30°C); 0.0097 mM for phosphonoacetaldehyde (mutant enzyme R108A, at pH 7.5 and 30°C); 0.018 mM for NAD+ (mutant enzyme R108A, with phosphonoacetaldehyde as cosubstrate, at pH 7.5 and 30°C); 0.019 mM for phosphonoacetaldehyde (mutant enzyme E385A, at pH 7.5 and 30°C); 0.029 mM for phosphonoacetaldehyde (mutant enzyme N158A, at pH 7.5 and 30°C); 0.04 mM for NAD+ (mutant enzyme N158A, with phosphonoacetaldehyde as cosubstrate, at pH 7.5 and 30°C); 0.054 mM for NAD+ (mutant enzyme R447A, with phosphonoacetaldehyde as cosubstrate, at pH 7.5 and 30°C); 0.058 mM for NAD+ (wild type enzyme, with phosphonoacetaldehyde as cosubstrate, at pH 7.5 and 30°C); 0.075 mM for NAD+ (mutant enzyme R290A, with phosphonoacetaldehyde as cosubstrate, at pH 7.5 and 30°C); 0.097 mM for glyceraldehyde 3-phosphate (wild type enzyme, at pH 7.5 and 30°C); 0.15 mM for phosphonoacetaldehyde (mutant enzyme R447A, at pH 7.5 and 30°C); 0.37 mM for NAD+ (mutant enzyme E385A, with phosphonoacetaldehyde as cosubstrate, at pH 7.5 and 30°C); 0.53 mM for NAD+ (wild type enzyme, with glyceraldehyde-3-phosphate as cosubstrate, at pH 7.5 and 30°C); 3.3 mM for 3-oxopropyl phosphonate (wild type enzyme, at pH 7.5 and 30°C)
kcat: 0.01 s-1 for phosphonoacetaldehyde (mutant enzyme N158A, at pH 7.5 and 30°C); 0.051 s-1 for phosphonoacetaldehyde (mutant enzyme R108A, at pH 7.5 and 30°C); 0.076 s-1 for phosphonoacetaldehyde (mutant enzyme R447A, at pH 7.5 and 30°C); 0.098 s-1 for glyceraldehyde 3-phosphate (wild type enzyme, at pH 7.5 and 30°C); 0.12 s-1 for phosphonoacetaldehyde (mutant enzyme R290A, at pH 7.5 and 30°C); 0.19 s-1 for phosphonoacetaldehyde (mutant enzyme E385A, at pH 7.5 and 30°C); 1.5 s-1 for 3-oxopropyl phosphonate (wild type enzyme, at pH 7.5 and 30°C); 2.2 s-1 for phosphonoacetaldehyde (wild type enzyme, at pH 7.5 and 30°C)
Variants: C291A (inactive); E254A (inactive); E385A (the mutant shows strongly reduced activity compared to the wild type enzyme); N158A (the mutant shows strongly reduced activity compared to the wild type enzyme); R108A (the mutant shows strongly reduced activity compared to the wild type enzyme); R290A (the mutant shows strongly reduced activity compared to the wild type enzyme); R447A (the mutant shows strongly reduced activity compared to the wild type enzyme)
Crystal structure: hanging drop vapor diffusion method, using 22%-25% (w/v) PEG3350, 0.1 M sodium cacodylate (pH 6.5), 0.2 M sodium phosphate dibasic, and 5%-10% (v/v) glycerol
Cloning: expressed in Escherichia coli Rosetta2 cells
Purification: Ni-NTA column chromatography and Superdex 75 gel filtration
Names used: phnY

Korasick, D.A.; Wyatt, J.W.; Luo, M.; Laciak, A.R.; Ruddraraju, K.; Gates, K.S.; Henzl, M.T.; Tanner, J.J. Importance of the C-terminus of aldehyde dehydrogenase 7A1 for oligomerization and catalytic activity (2017), Biochemistry, 56, 5910-5919 .
Organisms: Homo sapiens
Natural substrates and products: alpha-aminoadipate semialdehyde + NAD+ + H2O -> alpha-aminoadipate + NADH + H+
Cofactors: NAD+
KM: Michaelis-Menten steady-state kinetics of wild-type and mutant enzymes; 0.064 mM for alpha-aminoadipate semialdehyde (pH 8.0, 26°C, recombinant wild-type enzyme); 0.63 mM for alpha-aminoadipate semialdehyde (pH 8.0, 26°C, recombinant mutant A505P)
kcat: 0.3 s-1 for alpha-aminoadipate semialdehyde (pH 8.0, 26°C, recombinant wild-type enzyme); 1 s-1 for alpha-aminoadipate semialdehyde (pH 8.0, 26°C, recombinant mutant A505P)
kcat/KM: 1.6 mM-1 s-1 for alpha-aminoadipate semialdehyde (pH 8.0, 26°C, recombinant mutant A505P); 4.7 mM-1 s-1 for alpha-aminoadipate semialdehyde (pH 8.0, 26°C, recombinant wild-type enzyme)
Function: malfunction (enzyme residues Ala505 and Gln506 interact with the conserved aldehyde anchor loop structure in the closed state. The apparent involvement of these residues in catalysis is significant because they are replaced by Pro505 and Lys506 in a genetic deletion (c.1512delG) that causes pyridoxine-dependent epilepsy, a rare autosomal recessive disorder that typically presents with seizures in the first days of life. Compromised ALDH7A1 activity leads to increased levels of alpha-aminoadipate semialdehyde and DELTA1-piperideine-6-carboxylic acid (P6C), the cyclized form of alpha-aminoadipate semialdehyde. P6C reacts with a ubiquitous cofactor, pyridoxal 5'-phosphate, and the resulting adduct is incapable as an enzyme cofactor. Site-directed single mutations A505P and Q506K and double mutation A505P/Q506K as well as the C-terminal truncation mutant DELTA504-511, which lacks residues 504-511, are analyzed with steady-state kinetics assays and analytical ultracentrifugation. The mutant enzymes exhibit a common phenotype characterized by a very high Km for alpha-aminoadipate semialdehyde (AASAL) and a perturbed self-association equilibrium); residues Ala505 and Gln506, that interact with the conserved aldehyde anchor loop structure in the closed state, are involved in catalysis. Discovery of the C-terminus as a mobile part of the active site. The C-terminus of ALDH7A1 is crucial for the maintenance of both the oligomeric state and the catalytic activity; physiological function (aldehyde dehydrogenase 7A1 (ALDH7A1) catalyzes the terminal step of lysine catabolism, the NAD+-dependent oxidation of alpha-aminoadipate semialdehyde to alpha-aminoadipate)
Variants: A505P (site-directed mutagenesis, the mutant enzyme exhibits a profound kinetic defect characterized by markedly elevated Michaelis constants for alpha-aminoadipate semialdehyde, suggesting that the mutated residue is important for substrate binding. The mutant enzyme is defective in tetramer formation, and shows highly reduced activity compared to wild-type); A505P/Q506K (site-directed mutagenesis, the mutant enzyme exhibits a profound kinetic defect characterized by markedly elevated Michaelis constants for alpha-aminoadipate semialdehyde, suggesting that the mutated residues are important for substrate binding. The mutant enzyme is defective in tetramer formation, and shows highly reduced activity compared to wild-type. Structure analysis of the protomer of ALDH7A1 with the mutated residues Ala505 and Gln506, PDB ID 4ZUL); construction of a C-terminal truncation mutant DELTA504-511 lacking the last eight residues; Q506K (site-directed mutagenesis, the mutant enzyme exhibits a profound kinetic defect characterized by markedly elevated Michaelis constants for alpha-aminoadipate semialdehyde, suggesting that the mutated residue is important for substrate binding. The mutant enzyme is defective in tetramer formation, and shows highly reduced activity compared to wild-type)
Subunits: sedimentation equilibrium analysis, and analytical ultracentifugation, dimer?tetramer self-association model; tetramer (a Dimer-of-dimers tetramer, analysis of the quaternary structural interactions that stabilize the aldehyde-binding site in the closed state, overview)
Molecular weight: 157600 Da (sedimentation equilibrium analysis, and analytical ultracentifugation)
pH optimum: 8 (assay at)
Temperature optimum: 26 °C (assay at)
Cloning: recombinant expression of wild-type and mutant enzymes in Escherichia coli
Purification: recombinant wild-type and mutant enzymes from Escherichia coli by nickel affinity chromatography, tag cleavage by TEV protease, dialysis, and gel filtration
Names used: aldehyde dehydrogenase 7A1; Aldh7a1

Lim, H.G.; Noh, M.H.; Jeong, J.H.; Park, S.; Jung, G.Y. Optimum rebalancing of the 3-hydroxypropionic acid production pathway from glycerol in Escherichia coli (2016), ACS Synth. Biol., 5, 1247-1255 .
Organisms: Azospirillum brasilense
Function: metabolism (3-hydroxypropionic acid production pathway from glycerol)
Application: synthesis (synthesis of 3-hydroxypropionic acid. UTR engineering is used to maximally increase the activities of glycerol dehydratase and aldehyde dehydrogenase for the high conversion of glycerol to 3-hydroxypropionic acid. Thereafter, the activity of glycerol dehydratase is precisely controlled to avoid the accumulation of 3-hydroxypropionaldehyde by varying expression of dhaB1, a gene encoding a main subunit of glycerol dehydratase. The optimally balanced Escherichi coli HGL_DBK4 shows a substantially enhanced 3-hydroxypropionic acid titer and productivity compared with the parental strain. The yield on glycerol is 0.97 g 3-hydroxypropionic acid/g glycerol, in a fed-batch experiment)
Names used: ALDH

Park, E.S.; Park, S.; Shin, J.S. Spectrophotometric assay for sensitive detection of glycerol dehydratase activity using aldehyde dehydrogenase (2017), J. Biosci. Bioeng., 123, 528-533 .
Organisms: Klebsiella pneumoniae, Klebsiella pneumoniae DSM 2026
Substrates and products: 3-hydroxypropanal + NAD+ + H2O -> 3-hydroxypropionate + NADH + H+ [Klebsiella pneumoniae, Klebsiella pneumoniae DSM 2026]; benzaldehyde + NAD+ + H2O -> benzoate + NADH + H+ [Klebsiella pneumoniae, Klebsiella pneumoniae DSM 2026]
pH optimum: 7 (assay at) [Klebsiella pneumoniae]
Temperature optimum: 22 °C (assay at) [Klebsiella pneumoniae]
Cloning: expression of the dhaB gene in Escherichia coli BL21(DE3) [Klebsiella pneumoniae]
Application: analysis (spectrophotometric assay for the sensitive measurement of the glycerol dehydratase activity with a sub-nanomolar limit of detection. The assay method employs aldehyde dehydrogenase as a reporter enzyme, so the readout of the glycerol dehydratase activity is recorded at 340 nm as an increase in UV absorbance which results from NADH generation accompanied by oxidation of 3-hydroxypropionaldehyde to 3-hydroxypropionic acid. The glycerol dehydratase assay is performed under the reaction conditions where the aldehyde dehydrogenase activity overwhelms the GDHt activity (i.e., 50fold higher activity of aldehyde dehydrogenase relative to glycerol dehydratase activity), affording sensitive detection of glycerol dehydratase with 360 pM limit of detection) [Klebsiella pneumoniae]

Sankaranarayanan, M.; Seol, E.; Kim, Y.; Chauhan, A.S.; Park, S. Measurement of crude-cell-extract glycerol dehydratase activity in recombinant Escherichia coli using coupled-enzyme reactions (2017), J. Ind. Microbiol. Biotechnol., 44, 477-488 .
Organisms: Azospirillum brasilense
Application: analysis (a reliable, enzyme-coupled assay for measuring glycerol dehydratase activity in crude-cell extract is developed using 1,2-propanediol as the substrate. In the assay, 1,2-propanediol is converted to propionaldehyde, which is quickly converted to 1-propionic acid by aldehyde dehydrogenase (with the production of NADH) or to 1-propanol by yeast alcohol dehydrogenase (with the consumption of NADH). The change in NADH concentration, as monitored at 340 nm spectrophotometrically, manifested as a straight line for 3 min, from which the glycerol dehydratase activity can be determined. Cells are assumed to have been disintegrated by physical methods (Bead Beater or French Press), not by chemical methods. The assay method should prove to be applicable to recombinant strains developed for the production of 3-hydroxypropionic acid and/or and/or 1,3-propanediol from glycerol)
Names used: ALDH; KGSADH

Ma, Z.; Jiang, L.; Li, G.; Liang, D.; Li, L.; Liu, L.; Jiang, C. Design, synthesis of 1,3-dimethylpyrimidine-2,4-diones as potent and selective aldehyde dehydrogenase 1A1 (ALDH1A1) inhibitors with glucose consumption improving activity (2020), Bioorg. Chem., 101, 103971 .
Organisms: Homo sapiens
Protein: ALDH2 (P05091)
Cofactors: NAD+
Inhibitors (-): 8-[[4-(3-furoyl)-1-piperazinyl]methyl]-1,3-dimethyl-7-(3-methylbutyl)-3,7-dihydro-1H-purine-2,6-dione (i.e. CM026); design, synthesis of 1,3-dimethylpyrimidine-2,4-diones as potent and selective aldehyde dehydrogenase 1A1 (ALDH1A1, EC 1.2.1.36) inhibitors and comparison of inhibitory activities on different ALDH isozymes, overview; N-(2-(trifluoromethyl)benzyl)-N-(1,3-dimethyl-2,4-dioxo-1,2,3,4-tetrahydropyrimidin-5-yl)-3-(4-(4-isopropylbenzoyl)piperazin-1-yl)propanamide; N-(2-chlorobenzyl)-N-(1,3-dimethyl-2,4-dioxo-1,2,3,4-tetrahydropyrimidin-5-yl)-3-(4-(4-isopropylbenzoyl)piperazin-1-yl)propanamide; N-(2-fluorobenzyl)-N-(1,3-dimethyl-2,4-dioxo-1,2,3,4-tetrahydropyrimidin-5-yl)-3-(4-(4-isopropylbenzoyl)piperazin-1-yl)propanamide; N-(2-methoxybenzyl)-N-(1,3-dimethyl-2,4-dioxo-1,2,3,4-tetrahydropyrimidin-5-yl)-3-(4-(4-isopropylbenzoyl)piperazin-1-yl)propanamide; N-(2-methylbenzyl)-N-(1,3-dimethyl-2,4-dioxo-1,2,3,4-tetrahydropyrimidin-5-yl)-3-(4-(4-isopropylbenzoyl)piperazin-1-yl)propanamide; N-(3-(trifluoromethyl)benzyl)-N-(1,3-dimethyl-2,4-dioxo-1,2,3,4-tetrahydropyrimidin-5-yl)-3-(4-(4-isopropylbenzoyl)piperazin-1-yl)propanamide; N-(3-chlorobenzyl)-N-(1,3-dimethyl-2,4-dioxo-1,2,3,4-tetrahydropyrimidin-5-yl)-3-(4-(4-isopropylbenzoyl)piperazin-1-yl)propanamide; N-(3-fluorobenzyl)-N-(1,3-dimethyl-2,4-dioxo-1,2,3,4-tetrahydropyrimidin-5-yl)-3-(4-(4-isopropylbenzoyl)piperazin-1-yl)propanamide; N-(3-methoxybenzyl)-N-(1,3-dimethyl-2,4-dioxo-1,2,3,4-tetrahydropyrimidin-5-yl)-3-(4-(4-isopropylbenzoyl)piperazin-1-yl)propanamide; N-(3-methylbenzyl)-N-(1,3-dimethyl-2,4-dioxo-1,2,3,4-tetrahydropyrimidin-5-yl)-3-(4-(4-isopropylbenzoyl)piperazin-1-yl)propanamide
Localisation: mitochondrion
Source tissue: commercial preparation (recombinant enzyme)
pH optimum: 7.5 (assay at)
Temperature optimum: 25 °C (assay at)
Names used: ALDH2

Wu, S.; Zhao, P.; Li, Q.; Tian, P. Intensifying niacin-based biosynthesis of NAD+ to enhance 3-hydroxypropionic acid production in Klebsiella pneumoniae (2021), Biotechnol. Lett., 43, 223-234 .
Organisms: Klebsiella pneumoniae subsp. pneumoniae, Klebsiella pneumoniae subsp. pneumoniae ATCC 700721
Protein: KPN_01018 (A6T782) [Klebsiella pneumoniae subsp. pneumoniae, Klebsiella pneumoniae subsp. pneumoniae ATCC 700721]
Natural substrates and products: 3-hydroxypropionaldehyde + NAD+ + H2O -> 3-hydroxypropionic acid + NADH + H+ [Klebsiella pneumoniae subsp. pneumoniae, Klebsiella pneumoniae subsp. pneumoniae ATCC 700721]
Cofactors: NAD+ [Klebsiella pneumoniae subsp. pneumoniae]
Cloning: expressed in Klebsiella pneumoniae strain DSM2026 [Klebsiella pneumoniae subsp. pneumoniae]
Names used: PuuC [Klebsiella pneumoniae subsp. pneumoniae]

Li, X.; Chen, L.; Wang, X.; Tian, P. Physiological investigations of the influences of byproduct pathways on 3-hydroxypropionic acid production in Klebsiella pneumoniae (2019), J. Basic Microbiol., 59, 1195-1207 .
Organisms: Klebsiella pneumoniae
Natural substrates and products: 3-hydroxypropionaldehyde + NAD+ + H2O -> 3-hydroxypropionic acid + NADH + H+
Cofactors: NAD+
Subunits: x * about 55000, SDS-PAGE
Cloning: expressed in Klebsiella pneumoniae strain DSM 2026
Names used: PuuC

Buchman, C.D.; Hurley, T.D. Inhibition of the aldehyde dehydrogenase 1/2 family by psoralen and coumarin derivatives (2017), J. Med. Chem., 60, 2439-2455 .
Organisms: Homo sapiens
Protein: ALDH2 (P05091), ALDH1B1 (P30837)
Substrates and products: propionaldehyde + NAD+ + H2O -> propionate + NADH + H+
Cofactors: NAD+
Inhibitors (-): 2,3,5,6,9-pentamethyl-7H-furo[3,2-g][1]benzopyran-7-one (12.8% inhibition at 0.01 mM); 2,3,5,6-tetramethyl-7H-furo[3,2-g][1]benzopyran-7-one (80.5% inhibition at 0.01 mM); 2,3,5-trimethyl-6-propyl-7H-furo[3,2-g][1]benzopyran-7-one (98.5% inhibition at 0.01 mM); 2,3,5-trimethyl-6-[3-oxo-3-(piperidin-1-yl)propyl]-7H-furo[3,2-g][1]benzopyran-7-one (competitve, 96.2% inhibition at 0.01 mM); 2,3-dimethyl-5-propyl-7H-furo[3,2-g][1]benzopyran-7-one (76.2% inhibition at 0.01 mM); 2-[(4-methyl-2-oxo-2H-1-benzopyran-7-yl)oxy]acetamide (10.5 inhibition at 0.01 mM); 3,4,10-trimethyl-2H,6H-benzo[1,2-b:5,4-b']dipyran-2,6-dione (19.8% inhibition at 0.01 mM); 3,4,8,9-tetramethyl-7H-furo[2,3-f][1]benzopyran-7-one (53.6% inhibition at 0.01 mM); 3,4-dimethyl-6,7,8,9-tetrahydro-2H-[1]benzofuro[3,2-g][1]benzopyran-2-one (38.7% inhibition at 0.01 mM); 3,5-dimethyl-6-propyl-7H-furo[3,2-g][1]benzopyran-7-one (93.75% inhibition at 0.01 mM); 3-(7-hydroxy-4-methyl-2-oxo-2H-1-benzopyran-3-yl)propanoic acid; 3-benzyl-4-methyl-2-oxo-2H-1-benzopyran-7-yl methanesulfonate; 3-tert-butyl-5,6-dimethyl-7H-furo[3,2-g][1]benzopyran-7-one (30.3% inhibition at 0.01 mM); 3-[(3-oxobutan-2-yl)oxy]-6H-dibenzo[b,d]pyran-6-one (35.6% inhibition at 0.01 mM); 4-methyl-7-[(3-methylbut-2-en-1-yl)oxy]-2H-1-benzopyran-2-one (6.7% inhibition at 0.01 mM); 4-methyl-7-[(prop-2-en-1-yl)oxy]-2H-1-benzopyran-2-one (5.4% inhibition at 0.01 mM); 5-benzyl-2,3-dimethyl-7H-furo[3,2-g][1]benzopyran-7-one (16.3% inhibition at 0.01 mM); 5-methyl-2-[(3-oxobutan-2-yl)oxy]-7H-furo[3,2-g][1]benzopyran-7-one (5.6% inhibition at 0.01 mM); 6-benzyl-3,5-dimethyl-7H-furo[3,2-g][1]benzopyran-7-one (16.4% inhibition at 0.01 mM; 7.2% inhibition at 0.01 mM); 6-bromo-3-[(1E)-N-hydroxyethanimidoyl]-2H-1-benzopyran-2-one (51.8% inhibition at 0.01 mM); 6-methyl-3,4-dihydro-2H,8H-benzo[1,2-b:5,4-b']dipyran-2,8-dione (74.5% inhibition at 0.01 mM); 7-(2-oxopropoxy)-2H-1-benzopyran-2-one (6.7% inhibition at 0.01 mM); 7-methoxy-4-methyl-2H-1-benzopyran-2-one (5.2% inhibition at 0.01 mM); 8,9-dimethyl-2,3-dihydrocyclopenta[c]furo[3,2-g][1]benzopyran-4(1H)-one (91.75% inhibition at 0.01 mM); 9,10-dimethyl-1,2,3,4-tetrahydro-5H-6,8-dioxacyclopenta[b]phenanthren-5-one (83.7% inhibition at 0.01 mM); 9,10-dimethyl-5H-6,8-dioxacyclopenta[b]phenanthren-5-one (57.8% inhibition at 0.01 mM); daidzin; kolaflavanone; methyl 2-[(4-methyl-2-oxo-2H-1-benzopyran-7-yl)oxy]propanoate; inhibition of the aldehyde dehydrogenase 1/2 family by psoralen and coumarin derivatives, structure-function relationships, overview. Poor or no inhibition by 4-methyl-7-(2-oxopropoxy)-2H-1-benzopyran-2-one, 2-[(4-methyl-2-oxo-2H-1-benzopyran-7-yl)oxy]propanoic acid, 2H-furo[2,3-h][1]benzopyran-2-one, 4-methyl-7-(2-oxo-2-phenylethoxy)-2H-1-benzopyran-2-one, 2-[(4-methyl-2-oxo-2H-1-benzopyran-7-yl)oxy]-N-phenylacetamide, 7-(diethylamino)-4-methyl-2H-1-benzopyran-2-one, 3-benzyl-4-methyl-2-oxo-2H-1-benzopyran-7-yl methanesulfonate, and N-(4,7-dimethyl-2-oxo-2H-1-benzopyran-6-yl)-2-methylpropanamide; inhibition of the aldehyde dehydrogenase 1/2 family by psoralen and coumarin derivatives, structure-function relationships, overview. Poor or no inhibition by 7-(diethylamino)-4-methyl-2H-1-benzopyran-2-one and 6-bromo-3-[(1E)-N-hydroxyethanimidoyl]-2H-1-benzopyran-2-one; N-benzyl-3-(2,3,5-trimethyl-7-oxo-7H-furo[3,2-g][1]benzopyran-6-yl)propanamide (30.2% inhibition at 0.01 mM); [(4-methyl-2-oxo-2H-1-benzopyran-7-yl)oxy]acetonitrile (58.7% inhibition at 0.01 mM)
IC50: 0.000067 mM for 8,9-dimethyl-2,3-dihydrocyclopenta[c]furo[3,2-g][1]benzopyran-4(1H)-one (pH 7.5, 25°C); 0.000067 mM for 9,10-dimethyl-1,2,3,4-tetrahydro-5H-6,8-dioxacyclopenta[b]phenanthren-5-one (pH 7.5, 25°C); 0.000086 mM for 2,3-dimethyl-5-propyl-7H-furo[3,2-g][1]benzopyran-7-one (pH 7.5, 25°C); 0.000095 mM for 9,10-dimethyl-1,2,3,4-tetrahydro-5H-6,8-dioxacyclopenta[b]phenanthren-5-one (pH 7.5, 25°C); 0.00011 mM for 2,3,5-trimethyl-6-propyl-7H-furo[3,2-g][1]benzopyran-7-one (pH 7.5, 25°C); 0.00015 mM for 3,4,8,9-tetramethyl-7H-furo[2,3-f][1]benzopyran-7-one (pH 7.5, 25°C); 0.00015 mM for 9,10-dimethyl-5H-6,8-dioxacyclopenta[b]phenanthren-5-one (pH 7.5, 25°C); 0.00016 mM for 8,9-dimethyl-2,3-dihydrocyclopenta[c]furo[3,2-g][1]benzopyran-4(1H)-one (pH 7.5, 25°C); 0.00019 mM for 2,3,5,6-tetramethyl-7H-furo[3,2-g][1]benzopyran-7-one (pH 7.5, 25°C); 0.00031 mM for 2,3,5,6-tetramethyl-7H-furo[3,2-g][1]benzopyran-7-one (pH 7.5, 25°C); 0.00034 mM for 3,5-dimethyl-6-propyl-7H-furo[3,2-g][1]benzopyran-7-one (pH 7.5, 25°C); 0.00036 mM for 2,3,5-trimethyl-6-propyl-7H-furo[3,2-g][1]benzopyran-7-one (pH 7.5, 25°C); 0.00036 mM for 2,3-dimethyl-5-propyl-7H-furo[3,2-g][1]benzopyran-7-one (pH 7.5, 25°C); 0.00047 mM for 6-methyl-3,4-dihydro-2H,8H-benzo[1,2-b:5,4-b']dipyran-2,8-dione (pH 7.5, 25°C); 0.00088 mM for 3,5-dimethyl-6-propyl-7H-furo[3,2-g][1]benzopyran-7-one (pH 7.5, 25°C); 0.0015 mM for methyl 2-[(4-methyl-2-oxo-2H-1-benzopyran-7-yl)oxy]propanoate (pH 7.5, 25°C); 0.002 mM for 2,3,5-trimethyl-6-[3-oxo-3-(piperidin-1-yl)propyl]-7H-furo[3,2-g][1]benzopyran-7-one (pH 7.5, 25°C); 0.0026 mM for 2,3,5-trimethyl-6-[3-oxo-3-(piperidin-1-yl)propyl]-7H-furo[3,2-g][1]benzopyran-7-one (pH 7.5, 25°C); 0.0035 mM for daidzin (pH 7.5, 25°C); 0.0046 mM for 6-bromo-3-[(1E)-N-hydroxyethanimidoyl]-2H-1-benzopyran-2-one (pH 7.5, 25°C); 0.0051 mM for daidzin (pH 7.5, 25°C); 0.013 mM for 3-benzyl-4-methyl-2-oxo-2H-1-benzopyran-7-yl methanesulfonate (pH 7.5, 25°C)
pH optimum: 7.5 (assay at)
Temperature optimum: 25 °C (assay at)
Crystal structure: purified enzyme in complex with inhibitor 2, X-ray diffraction structure determination and analysis at 2.4 A resolution
Names used: Aldh1b1; ALDH2

Liu, L.K.; Tanner, J.J. Crystal structure of aldehyde dehydrogenase 16 reveals trans-hierarchical structural similarity and a new dimer (2019), J. Mol. Biol., 431, 524-541 .
Organisms: Homo sapiens, Loktanella sp.
Protein: ALDH16A1 (Q8IZ83) [Homo sapiens]
Substrates and products: hexanal + NAD+ + H2O -> hexanoate + NADH + H+ [Loktanella sp.]; enzyme LsALDH16 also exhibits esterase activity with 4-nitrophenylacetate (pNPA) as substrate in the absence of NAD+, kinetics, overview [Loktanella sp.]; no activity with hexanal, propanal, nonanal, acetaldehyde and aminoadipate semialdehyde [Homo sapiens]
Cofactors: NAD+ [Homo sapiens]; NAD+ (enzyme binding analysis, overview) [Loktanella sp.]
Inhibitors (-): 4-nitrophenylacetate (substrate inhibition of esterase activity) [Loktanella sp.]; N,N-diethylaminobenzaldehyde (DEAB, complete inhibition) [Loktanella sp.]
Ki: 1.2 mM for 4-nitrophenylacetate (pH and temperature not specified in the publication) [Loktanella sp.]
KM: Michaelis-Menten kinetics and modeling [Loktanella sp.]; 0.0213 mM for hexanal (pH 8.0, 22°C, recombinant wild-type enzyme) [Loktanella sp.]
kcat: 3.3 s-1 for hexanal (pH 8.0, 22°C, recombinant wild-type enzyme) [Loktanella sp.]
kcat/KM: 154.93 mM-1 s-1 for hexanal (pH 8.0, 22°C, recombinant wild-type enzyme) [Loktanella sp.]
Function: evolution (the enzyme belongs to the aldehyde dehydrogenase (ALDH) superfamily. Enzyme ALDH16 has an extra C-terminal domain of unknown function and shows absence of the essential catalytic cysteine residue in certain non-bacterial ALDH16 sequences) [Homo sapiens]; evolution (the enzyme belongs to the aldehyde dehydrogenase (ALDH) superfamily. Enzyme ALDH16 has an extra C-terminal domain of unknown function and shows absence of the essential catalytic cysteine residue in certain non-bacterial ALDH16 sequences. The Loktanella ALDH16 structure may be considered to be the archetype of the ALDH16 family) [Loktanella sp.]; active site structure modeling of LsALDH16 from 1.65 A resolution crystal structure with the catalytic loop in complex with NAD+. Structure comparison of the human and the Loktanella sp. ALDH16 enzymes, overview [Loktanella sp.]; structure comparison of the human and the Loktanella sp. ALDH16 enzymes, overview [Homo sapiens]; physiological function (human ALDH16A1 apparently lacks measurable aldehyde oxidation activity, suggesting it is a pseudoenzyme, consistent with the absence of the catalytic Cys in its sequence) [Homo sapiens]; physiological function (Loktanella ALDH16 is a bona fide enzyme, exhibiting NAD+-binding) [Loktanella sp.]
Variants: C295A (site-directed mutagenesis, inactive mutant) [Loktanella sp.]
Subunits: dimer (2 * 80792, mass spectrometry) [Loktanella sp.]; dimer (2 * 85395, mass spectrometry) [Homo sapiens]; the fold of ALDH16 comprises three domains: NAD+-binding, catalytic, and C-terminal. The latter is unique to ALDH16 and features a Rossmann fold connected to a protruding beta-flap. The tertiary structural interactions of the C-terminal domain mimic the quaternary structural interactions of the classic ALDH superfamily dimer, a phenomenon that is called trans-hierarchical structural similarity. ALDH16 forms a unique dimer in solution, which mimics the classic ALDH superfamily dimer-of-dimers tetramer [Loktanella sp., Homo sapiens]
pH optimum: 8 (assay at) [Loktanella sp.]
Temperature optimum: 22 °C (assay at room temperature) [Loktanella sp.]
Crystal structure: purified recombinant wild-type enzyme LsALDH16 and enzyme mutant C295A free or in complex with NAD+ or NADH or 4-nitrophenylacetate, hanging drop vapor diffusion, mixing of 6 mg/ml in 20 mM Tris-HCl, pH 8.0, 100 mM NaCl, 2.5% glycerol, and 0.5 mM tris(2-carboxyethyl)phosphine, with reservoir solution and microseeding solution in a volume ratio of 1:1:0.2, where the reservoir solution comprisess 20% w/v PEG 3350, 200 mM ammonium sulfate, and 100 mM Bis-Tris, pH 5.5, and the microseed solution is made from crushed crystals diluted 1:100 in reservoir, at room temperature, crystals of mutant C295A complexed with 4-nitrophenylacetate are prepared by soaking the apo crystals with the reservoir solution supplemented with 10 mM ligand for about 30 minutes, X-ray diffraction structure determination and analysis at 1.49-2.30 A resolution [Loktanella sp.]
Cloning: gene ALDH16, recombinant expression of His6-tagged wild-type and mutant enzymes in Escherichia coli strain BL21(DE3) Codon Plus [Loktanella sp.]
Purification: recombinant His6-tagged wild-type and mutant enzymes from Escherichia coli strain BL21(DE3) Codon Plus by nickel affinity chromatography, anion exchange chromatography, and gel filtration [Loktanella sp.]
Names used: aldehyde dehydrogenase 16 [Loktanella sp., Homo sapiens]; ALDH16 [Loktanella sp., Homo sapiens]; HsALDH16A1 [Homo sapiens]; LsALDH16 [Loktanella sp.]